Reaction: 3-Dehydrocholic acid [side 1] = 3-Dehydrocholic acid [side 2]
Mass and charge balanced. Transport between compartments.

The same reaction in each source database:
- BiGG: 3-Dehydrocholic acid; 3oxo-7alpha,12alpha-Dihydroxy-5beta-cholan-24-oic acid [model boundary] = 3-Dehydrocholic acid; 3oxo-7alpha,12alpha-Dihydroxy-5beta-cholan-24-oic acid [cytosol]
- BiGG: 3-Dehydrocholic acid; 3oxo-7alpha,12alpha-Dihydroxy-5beta-cholan-24-oic acid [model boundary] = 3-Dehydrocholic acid; 3oxo-7alpha,12alpha-Dihydroxy-5beta-cholan-24-oic acid [extracellular]

Names: DM 3dhchol(c); EX 3dhchol(e)

Source identifiers: BiGG DM_3dhchol_c, BiGG EX_3dhchol_e
MetaNetX MNXR155855
